Organism: Homo sapiens
Source: miRTarBase
Content: experimentally tested microRNA to target interactions; genes are those of the organism named

Repressed targets with strong evidence (3):
- PPM1K (protein phosphatase, Mg2+/Mn2+ dependent 1K): Luciferase reporter assay, qRT-PCR, Western blot; PMID 26592513
- RGS5 (regulator of G protein signaling 5): Luciferase reporter assay; PMID 25810883
- SRCIN1 (SRC kinase signaling inhibitor 1): Luciferase reporter assay, Western blotting, qRT-PCR; PMID 32964035

Weak evidence from HITS-CLIP, PMID 19536157 (8):
- ASCL2 (achaete-scute family bHLH transcription factor 2)
- FADS3 (fatty acid desaturase 3)
- FNBP4 (formin binding protein 4)
- IPPK (inositol-pentakisphosphate 2-kinase)
- SV2B (synaptic vesicle glycoprotein 2B)
- TBC1D22B (TBC1 domain family member 22B)
- TMEM151B (transmembrane protein 151B)
- VCAM1 (vascular cell adhesion molecule 1)

Weak evidence from HITS-CLIP, PMID 23313552 (7):
ANGEL1, ARL6IP1, ATP11A, CAPZB, EMC8, MLLT1, SERBP1

Weak evidence from HITS-CLIP, PMID 23824327 (8):
- SLC30A3 (solute carrier family 30 member 3)
- VEGFB (vascular endothelial growth factor B)
- CYLD (CYLD lysine 63 deubiquitinase)
- AQR (aquarius intron-binding spliceosomal factor)
- USF2 (upstream transcription factor 2, c-fos interacting)
- PTDSS2 (phosphatidylserine synthase 2)
- ETFDH (electron transfer flavoprotein dehydrogenase)
- GUF1 (GTP binding elongation factor GUF1)

Weak evidence from HITS-CLIP, PMID 24906430 (1):
- ERBB2 (erb-b2 receptor tyrosine kinase 2)

Weak evidence from HITS-CLIP, PMID 28735896 (1):
- ARHGAP19-SLIT1 (ARHGAP19-SLIT1 readthrough (NMD candidate))

Weak evidence from PAR-CLIP, PMID 20371350 (4):
GATAD2A, KNSTRN, MYO1C, SET

Weak evidence from PAR-CLIP, PMID 21572407 (4):
- CAMSAP2 (calmodulin regulated spectrin associated protein family member 2)
- RNF146 (ring finger protein 146)
- SUMO1 (small ubiquitin like modifier 1)
- WDR77 (WD repeat domain 77)

Weak evidence from PAR-CLIP, PMID 22012620 (7):
FANCC, GABRA5, PUM2, RPL28, SCD, SULT1B1, TSLP

Weak evidence from PAR-CLIP, PMID 22100165 (1):
ABI2

Weak evidence from PAR-CLIP, PMID 23446348 (4):
- E2F1 (E2F transcription factor 1)
- FBXO41 (F-box protein 41)
- HOXA11 (homeobox A11)
- IGF1 (insulin like growth factor 1)

Weak evidence from PAR-CLIP, PMID 23592263 (38):
ZFHX3 MRPL34 FN3K BACE2 SLC6A1 MNT UBALD1 KLHL12 CYP4A11 H2AC12 CHAC1 BCAT1 RPL36 RAI1 TNFSF9 LRP10 AEN EPHA2 CYP4A22 ZNF3 OGT COMMD5 THBS1 HIVEP3 EIF5AL1
ATXN7L3B RAPGEF1 QRSL1 MXRA7 PCSK2 ATXN7L3 LRRC4B VPS39 DDN GRK2 PCSK4 MARCKSL1 CDK2

Weak evidence from PAR-CLIP, PMID 23708386 (1):
- SLC37A2 (solute carrier family 37 member 2)

Weak evidence from PAR-CLIP, PMID 26701625 (28):
- ACACA (acetyl-CoA carboxylase alpha)
- ARHGDIA (Rho GDP dissociation inhibitor alpha)
- CALM3 (calmodulin 3)
- CBX8 (chromobox 8)
- FMNL3 (formin like 3)
- GNA12 (G protein subunit alpha 12)
- GREM2 (gremlin 2, DAN family BMP antagonist)
- GTF2F1 (general transcription factor IIF subunit 1)
- HOXB6 (homeobox B6)
- INAFM1 (InaF motif containing 1)
- ISY1-RAB43 (ISY1-RAB43 readthrough)
- LUZP1 (leucine zipper protein 1)
- MCL1 (MCL1 apoptosis regulator, BCL2 family member)
- MEF2D (myocyte enhancer factor 2D)
- MSX1 (msh homeobox 1)
- NIPA2 (NIPA magnesium transporter 2)
- NRBP1 (nuclear receptor binding protein 1)
- NUMA1 (nuclear mitotic apparatus protein 1)
- PTGES2 (prostaglandin E synthase 2)
- PTPN6 (protein tyrosine phosphatase non-receptor type 6)
- PTPN9 (protein tyrosine phosphatase non-receptor type 9)
- RAB43 (RAB43, member RAS oncogene family)
- RETREG2 (reticulophagy regulator family member 2)
- TPD52L2 (TPD52 like 2)
- ZBTB37 (zinc finger and BTB domain containing 37)
- ZNF516 (zinc finger protein 516)
- ZNF740 (zinc finger protein 740)
- ZNF787 (zinc finger protein 787)

Weak evidence from PAR-CLIP, PMID 27292025 (5):
HMGN2, ISY1, LANCL3, PPIL6, ZNF219

microRNA: hsa-miR-211-3p
